Transcription factor: NFKBIZ (NFKB inhibitor zeta)
Organism: Homo sapiens
Source: CollecTRI
Content: signed transcription factor to target gene interactions collected from curated and text-mined resources

Activated targets (1):
- IL17A (interleukin 17A): ExTRI, SIGNOR; PMID 18362142, 20220144, 20383124

Targets with no sign in the literature, counted as activated by default (8):
- DEFB4B (defensin beta 4B): ExTRI, TRRUST; PMID 17447895, 18362142
- LCN2 (lipocalin 2): ExTRI; PMID 16622025, 17447895, 20220144
- IFNG (interferon gamma): ExTRI; PMID 20876105, 21224476
- TNF (tumor necrosis factor): ExTRI; PMID 20220144
- CCL2 (C-C motif chemokine ligand 2): ExTRI; PMID 23547114
- NFKBIZ (NFKB inhibitor zeta): ExTRI; PMID 20220144
- NCAM1 (neural cell adhesion molecule 1): ExTRI; PMID 21224476
- IL6 (interleukin 6): ExTRI, IntAct; PMID 15241416, 26226212
